Module M56.10: DNA replication
Escherichia coli str. K-12 substr. MG1655, Abasy Atlas

Enriched processes: DNA replication (GO:0006260, q = 3.2e-03); lysine biosynthetic process via diaminopimelate (GO:0009089, q = 4.3e-04); SOS response (GO:0009432, q = 6.4e-03); diaminopimelate biosynthetic process (GO:0019877, q = 2.3e-03)
Method: natural decomposition of the regulatory network into locally independent modules

Genes:
- argO: arginine export protein
- argP: ArgP transcriptional activator
- dapB: 4-hydroxy-tetrahydrodipicolinate reductase
- dapD: tetrahydrodipicolinate succinylase
- dnaA: chromosomal replication initiator protein DnaA; DNA-binding transcriptional dual regulator
- dnaN: DnaN
- lysC: LysC
- lysP: lysine:H+ symporter
- polA: DNA polymerase I, 5' --> 3' polymerase, 5' --> 3'  and 3' --> 5' exonuclease
- recF: ssDNA and dsDNA binding,  ATP binding
- recN: protein used in recombination and DNA repair
- uvrB: DNA repair; excision nuclease subunit B
- yjeV: small protein
